ZNF460: pathway-derived functional interactions
Reactome functional interaction network. Organism: Homo sapiens.

ZNF460 is acted on by [expression control] BHLHE40, CEBPB, CTCF, EP300, FOSL2, FOXA1, FOXA2, HEY1, HNF4A, HNF4G, HSF1, JUN, JUND, MAFF, MAFK, MYC, RAD21, RFX5, RXRA, SIN3A, SP1, SREBF1, STAT3, TCF7L2, USF1, USF2.